MED24: innate immunity interactions
Curated in InnateDB. Organism: Homo sapiens.

- APP physically associates with MED24 (physical association). protein array, PMID 21832049